Level of organisation: Molecular
Cell type: hepatocyte
Component: process signaling (GO:0023052), object nuclear receptor subfamily 0 group B member 2 (PR:000011391), action increased
Upstream events: Activation, NR1H4
Downstream events: Inhibition, SREBP1c

Name: Activation, SHP
Key event 480, AOP-Wiki

Part of:
- NFE2L2/FXR activation leading to hepatic steatosis (AOP 61, as key event)